MNXR182935: 1-Acyl-sn-glycero-3-phosphoethanolamine aldehydohydrolase

Reaction: L-2-Lysophosphatidylethanolamine + H2O = sn-glycero-3-phosphoethanolamine + Fatty acid
Not balanced or not checked.

The same reaction in each source database:
- ModelSEED rxn39398 (1-Acyl-sn-glycero-3-phosphoethanolamine aldehydohydrolase): H2O + L-2-Lysophosphatidylethanolamine = H+ + Glycerophosphoethanolamine + Fatty acid
